Increased Angiotensin II leads to Imbalanced salty and sweet taste responses
Key event relationship 2317, AOP-Wiki
Upstream event: Increased Angiotensin II
Downstream event: Imbalanced salty and sweet taste responses

Part of:
- Binding of viral S-glycoprotein to ACE2 receptor leading to dysgeusia (AOP 381)